Snrnp35: innate immunity interactions
Curated in InnateDB. Organism: Mus musculus.

- Stat4 interacts with Snrnp35 (transcriptional regulation; Snrnp35 dna). chromatin immunoprecipitation array, CD4-positive helper T cell, PMID 19710469